Lipopolysaccharide biosynthesis in Alteromonas mediterranea (strain DSM 17117 / CIP 110805 / LMG 28347 / Deep ecotype)

Class: Bacterial outer membrane biogenesis

Member: 3-deoxy-manno-octulosonate cytidylyltransferase, gene kdsB (MADE_1009420), UniProt B4RYE4, EC 2.7.7.38
  3-deoxy-alpha-D-manno-oct-2-ulosonate + CTP = CMP-3-deoxy-beta-D-manno-octulosonate + diphosphate [RHEA:23448]
  Location: Cytoplasm
  Evidence for the pathway: by sequence model
